Pyrimidine metabolism (biosynthesis)

Organism: Theileria annulata Ankara
Source: Library of Apicomplexan Metabolic Pathways (LAMP)

Enzymes:
- Ribonucleotide di-P reductase; EC Number: 1.17.4.1; Gene id: TA05060
- Ribonucleotide di-P reductase; EC Number: 1.17.4.1; Gene id: TA06715
- Ribonucleotide di-P reductase; EC Number: 1.17.4.1; Gene id: TA09665
- Dihydroorotate dehydrogenase; EC Number: 1.3.5.2; Gene id: TA11695
- TRX reductase; EC Number: 1.8.1.9; Gene id: TA04645
- Thymidylate synthetase; EC Number: 2.1.1.45; Gene id: TA08775
- Aspartate carbamoyltransferase; EC Number: 2.1.3.2; Gene id: TA20650
- Orotate phosphoribosyl transferase; EC Number: 2.4.2.10; Gene id: TA19940
- Cytidylate kinase; EC Number: 2.7.4.14; Gene id: TA14600
- Nucleoside-diphosphate kinase; EC Number: 2.7.4.6; Gene id: TA13095
- dTMP kinase; EC Number: 2.7.4.9; Gene id: TA12510
- UTP-glucose-1-P uridylyltransferase; EC Number: 2.7.7.9; Gene id: TA20605
- Dihydroorotase; EC Number: 3.5.2.3; Gene id: TA11110
- Cytidine deaminase/dCTP deaminase; EC Number: 3.5.4.5; 3.5.4.13; Gene id: TA18255
- Nucleoside-triphosphate pyrophosphatase; EC Number: 3.6.1.19; Gene id: TA17785
- dUTP diphosphatase; EC Number: 3.6.1.23; Gene id: TA20975
- Orotidine-5'-phosphate decarboxylase; EC Number: 4.1.1.23; Gene id: TA16510
- Carbonic anhydrase; EC Number: 4.2.1.1; Gene id: TA13045
- CTP synthase; EC Number: 6.3.4.2; Gene id: TA15425
- Carbamoyl-P synthase; EC Number: 6.3.5.5; Gene id: TA02545

The apicomplexans Toxoplasma gondii and Plasmodium falciparum can synthesise pyrimidine de novo from aspartate and glutamine. The Cryptosporidium species cannot synthesise pyrimidines de novo and salvages it from host. T. gondii also possess the salvage mechanisms in addition to de novo synthesis, whereas P. falciparum does not possess salvaging ability. The Piroplasma species possess the capability to synthesise pyrimidines de novo and cannot salvage pyrimidines from host. This suggests that they are similar to Plasmodium species when compared to the Coccidia. The presence of five of six enzymes of UMP biosynthesis pathway was shown to be conclusively present in Babesia rodhaini from the measurement of their specific activities [1]. The activities of all the six enzymes had been demonstrated in Babesia bovis and Babesia bigemina by Gero et al. The specific activities of the Babesia enzymes were of the same order of magnitude to the enzymes of the rodent malaria parasite Plasmodium berghei [2].
The genes for these six enzymes of de novo biosynthesis are present in the genomes of both Theileria species and B. bovis. The enzyme CTP synthase is present in all apicomplexans including Piroplasma species and is the only enzyme involved in the conversion of uridine to cytidine nucleotides. In addition to these, the enzyme cytidine/dCTP deaminase, an enzyme involved in deamination of dCTP to dUTP is present in Plasmodium, Toxoplasma and Piroplasma species. Other salvage enzymes present in T. gondii and absent in P. falciparum such as dCMP deaminase, uracil phosphoribosyltransferase (UPRT) and pyrimidine (uridine) phosphorylase are absent in these species.

Sources and fates of metabolites:
- substrate Glutamine, from Host
- product Glutamate, used in Glutamate metabolism
- substrate Aspartate, from Glutamate metabolism
- product UTP/CTP, used in Transcription, Many metabolic pathways
- substrate PRPP, from Pentose phosphate cycle
- product dTTP/dCTP, used in DNA replication
- substrate Methylene-THF, from Recycling of folate
- product DHF, used in Recycling of folate
